Gdf1 (MGI:MGI:95683)
Organism: Mus musculus
Type: Gene Ontology causal activity model

Annotated activities:
- Gdf1 acts causally upstream of or within mesoderm development [PMID 17936261]
- Gdf1 acts causally upstream of or within in utero embryonic development [PMID 17936261]
- Gdf1 acts causally upstream of or within signal transduction [PMID 17936261]
- Gdf1 acts causally upstream of or within endoderm development [PMID 17936261]